Curated chemical-gene interactions, Comparative Toxicogenomics Database
Organism: Cavia porcellus

The compound results in increased phosphorylation of protein:
- AKT1 (PMID 16985185)

The compound results in increased activity of protein:
- NOS3 (PMID 16985185)

Interactions in context:
- AG 1879 inhibits the reaction [the compound results in increased phosphorylation of AKT1 protein] (PMID 16985185)
- Fulvestrant inhibits the reaction [the compound results in increased phosphorylation of AKT1 protein] (PMID 16985185)
- Mifepristone inhibits the reaction [the compound results in increased phosphorylation of AKT1 protein] (PMID 16985185)
- nilutamide inhibits the reaction [the compound results in increased phosphorylation of AKT1 protein] (PMID 16985185)
- SH-6 compound inhibits the reaction [the compound results in increased phosphorylation of AKT1 protein] (PMID 16985185)
- Wortmannin inhibits the reaction [the compound results in increased phosphorylation of AKT1 protein] (PMID 16985185)
- [the compound results in increased activity of NOS3 protein] which results in increased chemical synthesis of and results in increased abundance of Nitric Oxide (PMID 16985185)

Effects on cell and tissue processes:
- AG 1879 inhibits the reaction [the compound results in increased positive regulation of delayed rectifier potassium channel activity], in Heart Ventricles, Myocytes, Cardiac (PMID 16985185)
- Fulvestrant inhibits the reaction [the compound results in increased positive regulation of delayed rectifier potassium channel activity], in Heart Ventricles, Myocytes, Cardiac (PMID 16985185)
- the compound results in increased positive regulation of delayed rectifier potassium channel activity, in Heart Ventricles, Myocytes, Cardiac (PMID 16985185)
- Mifepristone inhibits the reaction [the compound results in increased positive regulation of delayed rectifier potassium channel activity], in Heart Ventricles, Myocytes, Cardiac (PMID 16985185)
- nilutamide inhibits the reaction [the compound results in increased positive regulation of delayed rectifier potassium channel activity], in Heart Ventricles, Myocytes, Cardiac (PMID 16985185)
- SH-6 compound inhibits the reaction [the compound results in increased positive regulation of delayed rectifier potassium channel activity], in Heart Ventricles, Myocytes, Cardiac (PMID 16985185)
- Wortmannin inhibits the reaction [the compound results in increased positive regulation of delayed rectifier potassium channel activity], in Heart Ventricles, Myocytes, Cardiac (PMID 16985185)

Compound: ginsenoside Re (MeSH C049864)
